Organism: Homo sapiens
Source: GPCRdb, functional category of intercellular communication
Parent category: receptor

Members (22):
1. CASR, GABBR1, GABBR2, GPR156, GPR158, GPR179, GPRC5A, GPRC5B, GPRC5C, GPRC5D, GPRC6A, GRM1, GRM2, GRM3, GRM4, GRM5, GRM6, GRM7, GRM8, TAS1R1, TAS1R2, TAS1R3

Category: class c glutamate